Relations of Homo sapiens TTC23L-AS1 in Comparative Toxicogenomics Database, through Pathway Commons
This database curates links between chemicals and genes. Its gene-to-gene pairs are inferred by rule, often only because both genes are linked to the same chemical, so the cited papers may not show a direct effect.

TTC23L-AS1 controls expression of TTC23L [PMID 33656867].
TTC23L-AS1 is affected by hydroxyl [PMID 33656867].